Cyanidin 3-rutinoside chloride
KEGG compound C04491
Also called: Cyanidin-3-rhamnoglucoside chloride; Keracyanin chloride

[Properties]
* Formula: C27H31O15. Cl
* Exact mass: 630.1351
* Mol weight: 630.98

[Classification]
* Lipids > PK  Polyketides > PK12 Flavonoids > PK1201 Anthocyanidins
* Phytochemical compounds > Flavonoids > Flavonoids > Anthocyanidins and anthocyanins
* Glycosides > O-glycosides > Anthocyanin glycosides > Glycosylated cyanidin

[Comment]
* Cyanidin 3-O-rutinoside
* Same as: D08097

[Cross-references]
* CAS: 18719-76-1
* PubChem: 7110
* ChEBI: 16726
* KNApSAcK: C00002376
* NIKKAJI: J231.166F
